Organism: Homo sapiens
Category: Drug Action

Compounds and other labels in the diagram:
Triprolidine

Pathway: Triprolidine Drug Metabolism Action Pathway (PW144552)